Transcription factor: CREBRF (CREB3 regulatory factor)
Species: Homo sapiens
Database: CollecTRI
Content: signed transcription factor to target gene interactions collected from curated and text-mined resources

Activated targets (1):
- HERPUD1 (homocysteine inducible ER protein with ubiquitin like domain 1): GOA, SIGNOR; PMID 16940180

Targets with no sign in the literature, counted as activated by default (1):
- COMP (cartilage oligomeric matrix protein): TRRUST; PMID 15337766
